# References for The Cecropin (Cecropin) Family (TC 1.C.17)

Bechinger, B. (1997). Structure and functions of channel-forming peptides: magainins, cecropins, melittin and alamethicin. J. Membr. Biol. 156: 197-211.
Bechinger, B., M. Zasloff and S.J. Opella (1993). Structure and orientation of the antibiotic peptide magainin in membrane by solid-state nuclear magnetic resonance spectroscopy. Prot. Sci. 2: 2077-2084.
Efimova, S.S., A.A. Zakharova, and O.S. Ostroumova. (2020). Alkaloids Modulate the Functioning of Ion Channels Produced by Antimicrobial Agents via an Influence on the Lipid Host. Front Cell Dev Biol 8: 537.
Efimova, S.S., L.V. Schagina, and O.S. Ostroumova. (2014). Channel-forming activity of cecropins in lipid bilayers: effect of agents modifying the membrane dipole potential. Langmuir 30: 7884-7892.
Ganz, T., J.R. Rayner, E.V. Valore, A. Tumolo, K. Talmadge and F. Fuller (1989). The structure of the rabbit macrophage defensin genes and their organ-specific expression. J. Immunol. 143: 1358-1365.
Gudmundsson, G.H., D.A. Lidholm, B. Asling, R.B. Gan and H.G. Boman (1991). The cecropin locuscloning and expression of a gene cluster encoding 3 antibacterial peptides in Hyalophora cecropia. J. Biol. Chem. 266: 11510-11517.
Hill, C.P., J. Yee, M.E. Selsted and D. Eisenberg (1991). Crystal structure of defensin HNP-3, an amphiphilic dimer: mechanisms of membrane permeabilization. Science 251: 1481-1485.
Lee, I.H., C. Zhao, Y. Cho, S.S. Harwig, E.L. Cooper, and R.I. Lehrer. (1997). Clavanins, α-helical antimicrobial peptides from tunicate hemocytes. FEBS Lett. 400: 158-162.
Matsuzaki, K. (1998). Magainins as paradigm for the mode of action of pore forming polypeptides. Biochim. Biophys. Acta 1376: 391-400.
Nagaoka, I., A. Someya, K. Iwabuchi and T. Yamashita (1991). Characterization of cDNA clones encoding guinea pig neutrophil cationic peptides. FEBS Lett. 280: 287-291.
Nielsen, J.E., V.A. Bjørnestad, V. Pipich, H. Jenssen, and R. Lund. (2020). Beyond structural models for the mode of action: How natural antimicrobial peptides affect lipid transport. J Colloid Interface Sci 582: 793-802. [Epub: Ahead of Print]
Pardi, A., X.L. Zhang, M.E. Selsted, J.J. Skalicky and P.F. Yip (1992). NMR studies of defensin antimicrobial peptides. 2. Three-dimensional structures of rabbit NP-2 and human HNP-1. Biochemistry 31: 11357-11364.
Tamang, D.G. and M.H. Saier, Jr. (2006). The cecropin superfamily of toxic peptides. J. Mol. Microbiol. Biotechnol. 11: 94-103.
Taylor, S.W., A.G. Craig, W.H. Fischer, M. Park, and R.I. Lehrer. (2000). Styelin D, an extensively modified antimicrobial peptide from ascidian hemocytes. J. Biol. Chem. 275: 38417-38426.
Terwilliger, T.C. and D. Eisenberg (1982). The structure of melittin. II. Interpretation of the structure. J. Biol. Chem. 257: 6016-6022.
Vlasak, R., C. Unger-Ullmann, G. Kreil and A.M. Frischauf (1983). Nucleotide sequence of cloned cDNA coding for honeybee prepromelittin. Eur. J. Biochem. 135: 123-126.
Zhang, X.L., M.E. Selsted and A. Pardi (1992). NMR studies of defensin antimicrobial peptides. 1. Resonance assignment and secondary structure determination of rabbit NP-2 and human HNP-1. Biochemistry 31: 11348-11356.
Zhao, C., L. Liaw, I.H. Lee, and R.I. Lehrer. (1997). cDNA cloning of three cecropin-like antimicrobial peptides (Styelins) from the tunicate, Styela clava. FEBS Lett. 412: 144-148.